succinate dehydrogenase
Rhea reaction RHEA:75711

Enzyme classification: EC 1.3.5.1, succinate dehydrogenase
Equation: a rhodoquinone + succinate = a rhodoquinol + fumarate
Left side:
- a rhodoquinone: POLYMER:18569; formula C8H9NO3(C5H8)n, charge (0)(0)n; polymer of CHEBI:194432
- succinate [succinate(2−)]: CHEBI:30031; formula C4H4O4, charge -2; SMILES O=C([O-])CCC(=O)[O-]
Right side:
- a rhodoquinol: POLYMER:18570; formula C8H11NO3(C5H8)n, charge (0)(0)n; polymer of CHEBI:194433
- fumarate [fumarate(2−)]: CHEBI:29806; formula C4H2O4, charge -2; SMILES O=C([O-])/C=C/C(=O)[O-]
Status: approved, chemically balanced.
Gene Ontology function: GO:0008177 succinate dehydrogenase (quinone) activity
Cross-references: MetaCyc RXN-14963
Specific form of: a quinone + succinate = fumarate + a quinol (RHEA:40523)

Enzymes curated in Swiss-Prot (2 proteins, 1 organisms):
- Ascaris suum (Pig roundworm) (Ascaris lumbricoides): SDHB, Succinate dehydrogenase [ubiquinone] iron-sulfur subunit, mitochondrial (O44074; physiological direction right-to-left; experimental; PMID:10743611, PMID:12742584, PMID:17933581, PMID:2843227, PMID:7822332, PMID:8435436); SDHA1, Succinate dehydrogenase [rhodoquinone] flavoprotein subunit 1, mitochondrial (Q33862; physiological direction right-to-left; experimental; PMID:12742584, PMID:17933581, PMID:2843227, PMID:7822332, PMID:8435436)

Literature: PMID:11803022, PMID:2843227
